Nutf2 (MGI:MGI:1915301)
GO-CAM causal activity model. Organism: Mus musculus.

Annotated activities:
- Nutf2 acts causally upstream of or within protein import into nucleus [direct assay: PMID 15689618]
- Nutf2 has nucleocytoplasmic carrier activity [direct assay: PMID 15689618]